Caption: Anthocyanin synthesis pathway in the four celery cultivars with different colors. The expression levels of metabolites in four samples are shown by heatmap. The metabolite logarithmic quantitative results are row scale. PAL: phenylalanine ammonia-lyase; C4H: cinnamic acid-4-hydroxylase; CHS: chalcone synthase; CHI: chalconeisomerise; F3'H: flavanone-3'-hydroxylase; F3H: flavanone-3-hydroxylase; F3'5'H: flavonoid-3',5'-hydroxylase; DFR: dihydroflavonol-4-reductase; FLS: flavonol synthase; ANS: anthocyanidin synthase; 3GT: flavonoid-3-O-glucosyl-transferase; GST: glutathione S-transferase; BQ: Gengyun Baoqin, green petiole; HXQ: Baigu Huangxinqin, yellow petiole; XBQ: Xuebaiqin, white petiole; ZQ: Gengyun Ziqin, purple petiole.
Paper: Comparative metabolomics provides novel insights into the basis of petiole color differences in celery (Apium graveolens L.). Mengyao LI, et al. J Zhejiang Univ Sci B. 2022 Apr 15;23(4):300-314. PMC9002244, F7
Pathway figure: Comparative metabolomics provides novel insights into the basis of petiole color differences in celery (Apium graveolens L.)
